MNXR194667: corrinoid adenosyltransferase EutT

Reaction: oxidized [electron-transfer flavoprotein] + 2 adenosylcob(III)inamide + 2 diphosphate + 2 phosphate = reduced [electron-transfer flavoprotein] + 2 ATP + 2 Cbi(II) + 2 H2O
Not balanced or not checked.
EC numbers: 2.5.1.154 (corrinoid adenosyltransferase EutT)

The same reaction in each source database:
- Rhea 66824: 2 cob(II)inamide + reduced [electron-transfer flavoprotein] + 2 ATP + 2 H2O = 2 adenosylcob(III)inamide + oxidized [electron-transfer flavoprotein] + 2 phosphate + 2 diphosphate + 3 H(+)
